LNPK (Homo sapiens): relations recorded in Comparative Toxicogenomics Database
Gene-to-gene relations here were derived automatically, often by joining two papers through a shared chemical. They need not mean that one gene acts on the other.

LNPK has its expression controlled by INS [PMID 28628672]; NOG [PMID 27188386].
LNPK is affected by 3-isobutyl-1-methyl-7H-xanthine [PMID 28628672]; 4,4'-sulfonyldiphenol [PMID 28628672]; Bisphenol B [PMID 34186270]; FR900359 [PMID 37730182]; N(alpha)-methyl-L-tryptophan [PMID 31054353]; aflatoxin B1 [PMID 27153756]; all-trans-retinoic acid [PMID 33167477]; aristolochic acid A [PMID 33212167]; benzo[a]pyrene [PMID 27901495]; bisphenol A [PMID 34186270]; bisphenol F [PMID 34186270]; butanal [PMID 26079696]; cyclosporin A [PMID 25562108]; dexamethasone [PMID 28628672]; dorsomorphin [PMID 27188386]; entinostat [PMID 26272509, 27188386]; flame retardant [PMID 27219277]; hydrogen peroxide [PMID 18951874]; indometacin [PMID 28628672]; ivermectin [PMID 32959892]; ketoconazole [PMID 36621641]; methylmercury chloride [PMID 28001369]; trichostatin A [PMID 26272509]; valproic acid [PMID 23179753, 28001369].